Pathway: pentose phosphate pathway
Organism: Methylomonas aminofaciens

Class: Carbohydrate degradation

Sub-pathway: D-glyceraldehyde 3-phosphate and beta-D-fructose 6-phosphate from D-ribose 5-phosphate and D-xylulose 5-phosphate (non-oxidative stage)
Step 2 of 3: Transaldolase, gene tal, UniProt Q9S0X4, EC 2.2.1.2
  D-sedoheptulose 7-phosphate + D-glyceraldehyde 3-phosphate = D-erythrose 4-phosphate + beta-D-fructose 6-phosphate [RHEA:17053]
  Location: Cytoplasm
  Function: Transaldolase involved in the non-oxidative phase in the pentose phosphate pathway. Catalyzes the reversible conversion of sedoheptulose-7-phosphate and D-glyceraldehyde 3-phosphate into erythrose-4-phosphate and beta-D-fructose 6-phosphate. Transaldolase is important for the balance of metabolites in the pentose-phosphate pathway.
  Evidence for the pathway: by sequence model
